# Polycomb repressive complex 1, Psc variant
Organism: Drosophila melanogaster
Complex Portal accession: CPX-2578

E3 ubiquitin-protein ligase that acts as a transcriptional repressor by mediating the monoubiquitination of Lys-119 of histone H2A (P84051), compacting chromatin, stalling RNA polymerase II and transcriptionally silencing genes critical for development.

Gene Ontology: negative regulation of DNA-templated transcription (GO:0045892); histone ubiquitin ligase activity (H2A-K119 specific) (GO:0140862); PRC1 complex (GO:0035102); heterochromatin formation (GO:0031507); chromatin (GO:0000785)

Components:
1. Pc (Polycomb group protein Pc, UniProt P26017)
2. Psc (Polycomb group protein Psc, UniProt P35820)
3. ph-p (Polyhomeotic-proximal chromatin protein, UniProt P39769)
4. Sce (E3 ubiquitin-protein ligase RING1, UniProt Q9VB08)
5. ph-d (UniProt Q9W523)

EC: 2.3.2.27
Evidence: biological system reconstruction evidence based on inference from background scientific knowledge used in manual assertion (ECO:0005547)
References: PMID 28778878